Ortholog: 5-aminovalerate/4-aminobutyrate aminotransferase
KEGG ortholog K14268
Symbol: davT, gabT
EC: 2.6.1.48, 2.6.1.19

## Reactions catalysed
4-Aminobutanoate + 2-Oxoglutarate <=> Succinate semialdehyde + L-Glutamate (R01648)
5-Aminopentanoate + 2-Oxoglutarate <=> 5-Oxopentanoate + L-Glutamate (R02274)

## Pathways
Alanine, aspartate and glutamate metabolism (map00250)
Lysine degradation (map00310)
Butanoate metabolism (map00650)
Metabolic pathways (map01100)
Microbial metabolism in diverse environments (map01120)

## Modules
Lysine degradation, bacteria, L-lysine => glutarate => succinate/acetyl-CoA (M00957)

## Functional classification
KEGG Orthology (KO) > Brite Hierarchies > Protein families: metabolism > Amino acid related enzymes
Enzymes > 2. Transferases > 2.6  Transferring nitrogenous groups > 2.6.1  Transaminases > 2.6.1.19  4-aminobutyrate---2-oxoglutarate transaminase
Enzymes > 2. Transferases > 2.6  Transferring nitrogenous groups > 2.6.1  Transaminases > 2.6.1.48  5-aminovalerate transaminase
Amino acid related enzymes > Aminotransferase (transaminase) > Class III

## Genes in model organisms
Pseudomonas aeruginosa PAO1: PA0266

## Cross-references
COG: COG0160 COG4992
GO: 0047589 0003867

## References
Yamanishi Y et al. Prediction of missing enzyme genes in a bacterial metabolic network. Reconstruction of the lysine-degradation pathway of Pseudomonas aeruginosa. FEBS J 274:2262-73 (2007) doi:10.1111/j.1742-4658.2007.05763.x
